nitric-oxide synthase (EC 1.14.13.39): catalytic mechanism

Nitric oxide synthase (NOS) enzymes produce nitric oxide (NO) by catalysing a five-electron oxidation of a guanidino nitrogen of L-arginine (L-Arg). Oxidation of L-Arg to L-citrulline occurs via two successive monooxygenation reactions producing N(omega)-hydroxy-L-arginine as an intermediate. 2 Mols of dioxygen and 1.5 Mol of NADPH are consumed per mole of NO formed [PMID: 8782597]. Arginine-derived NO synthesis has been identified in mammals, fish, birds, invertebrates, plants, and bacteria [PMID: 8782597].
Reference protein: Nitric oxide synthase 3, NOS3 (P29474) of Homo sapiens (Human)
Reaction: 4 dioxygen (CHEBI:15379) + 2 L-argininium(1+) (CHEBI:32682) + hydron (CHEBI:15378) + 3 NADPH(4-) (CHEBI:57783) => 2 L-citrulline zwitterion (CHEBI:57743) + 2 nitric oxide (CHEBI:16480) + 4 water (CHEBI:15377) + 3 NADP(3-) (CHEBI:58349)

Mechanism proposal 1 (rating 2 of 3): NOS catalysis is a two-step process: the substrate, l-Arg, is first converted to N-hydroxy-l-arginine (NOHA), which in turn is converted to NO and citrulline. The oxidation mechanism of the substrate by NOS heme is intricate, and many details of the chemistry mechanism remain to be fully elucidated. N-terminal catalytic heme-containing oxygenase domain (NOSoxy), which belongs to class of heme-thiolate proteins and is not structurally related to cyt P450s, and a C-terminal flavin-containing reductase domain (NOSred), which is structurally similar to P450 reductase. The L-Arg substrate and an essential cofactor, (6R)-5,6,7,8-tetrahydrobiopterin, both bind near the heme centre in the oxygenase domain, where the catalytic production of NO takes place. NOSred contains ferredoxin-NADP+-reductase (FNR) and FMN modules and is similar to other NADPH-utilizing dual flavin oxidoreductases. NOSred catalyses transfer of the reducing equivalents from the two-electron donor NADPH to the heme iron, a one-electron acceptor, where dioxygen molecule can bind Fe2+ and be activated. Eukaryotic NOS isozymes are thus catalytically self-sufficient.
Step 1. 
References: Structure of a Nitric Oxide Synthase Heme Protein fromBacillus subtilis†,‡ (PMID:12220171); Binding sites of nitric oxide synthases. (PMID:8782597); Critical role of the neuronal nitric-oxide synthase heme proximal side residue, Arg418, in catalysis and electron transfer (PMID:11744064); Structural characterization of nitric oxide synthase isoforms reveals striking active-site conservation. (PMID:10074942); Molecular modeling and simulation of the human eNOS reductase domain, an enzyme involved in the release of vascular nitric oxide. (PMID:25287765); Redox properties of human endothelial nitric-oxide synthase oxygenase and reductase domains purified from yeast expression system. (PMID:12480940); Dissecting regulation mechanism of the FMN to heme interdomain electron transfer in nitric oxide synthases. (PMID:24084585); doi:10.1126/science.279.5359.2121; Tetrahydrobiopterin redox cycling in nitric oxide synthase: evidence supports a through-heme electron delivery. (PMID:27760279); Insight into structural rearrangements and interdomain interactions related to electron transfer between flavin mononucleotide and heme in nitric oxide synthase: A molecular dynamics study. (PMID:26277414)

Catalytic residues:
- Glu361 (Glu361 in PDB 3nos chain A, CATH 3.90.1230.10): electrostatic stabiliser
- Cys184 (Cys184 in PDB 3nos chain A, CATH 3.90.340.10): metal ligand
- Arg187 (Arg187 in PDB 3nos chain A, CATH 3.90.340.10): steric role
- Trp356 (Trp356 in PDB 3nos chain A), main-C: electrostatic stabiliser
